MNXR126356: L-arabinose transport via proton symport

Reaction: PMF (MNXM01) [side 1] + L-arabinose (MNXM1369602) [side 1] = PMF (MNXM01) [side 2] + L-arabinose (MNXM1369602) [side 2]
Mass and charge balanced. Transport between compartments.

The same reaction in each source database:
- Rhea 28951: L-arabinose(in) + H(+)(in) = L-arabinose(out) + H(+)(out)
- ModelSEED rxn05500 (L-arabinose transport via proton symport; ARBt2r): H+ [outside] + L-Arabinose [outside] = H+ [inside] + L-Arabinose [inside]
- ModelSEED rxn08140 (L-arabinose transport via proton symport (periplasm); ARBt2rpp; L-arabinose transport via proton symport): H+ [outside] + L-Arabinose [outside] = H+ [inside] + L-Arabinose [inside]
- VMH ARBt2r: h [extracellular] + L-arabinose [extracellular] => h [cytosol] + L-arabinose [cytosol]
- VMH ARBt2rpp: h [periplasm] + L-arabinose [periplasm] => h [cytosol] + L-arabinose [cytosol]
